Pathway: heme O biosynthesis
Organism: Geobacillus kaustophilus (strain HTA426)

Class: Porphyrin-containing compound metabolism

Sub-pathway: heme O from protoheme
Step 1 of 1: Protoheme IX farnesyltransferase, gene ctaB (GK1081), UniProt Q5L114, EC 2.5.1.141
  heme b + (2E,6E)-farnesyl diphosphate + H2O = Fe(II)-heme o + diphosphate [RHEA:28070]
  Location: Cell membrane; Multi-pass membrane protein
  Evidence for the pathway: by sequence model
